Regulon: LexA regulon
Organism: Idiomarina loihiensis L2TR
Source: RegPrecise 3
Regulator type: Transcription factor
Regulation mode: repressor
Size: 8 genes in 6 operons
Method: comparative genomics reconstruction; positions are relative to the first gene's start codon
Biological process: SOS response
Effector: DNA damage
Regulator family: LexA
Regulator locus tag: IL0262
Regulog: LexA - Alteromonadales

Regulated operons:
Operon uvrD
  Site: TACTGGTTGCTTATACAGTG at -83 (score 5.1)
  uvrD (IL2551): ATP-dependent DNA helicase II
Operon imuA-imuB-dnaE2
  Site: TACTGTATATATGTACAGTA at -32 (score 6.3)
  imuA (IL2568): Predicted RecA/RadA recombinase
  imuB (IL2567): DNA polymerase-like protein PA0670
  dnaE2 (IL2566): DNA polymerase III alpha subunit (EC 2.7.7.7)
Operon recA
  Sites: TACTGTAAATGTGTACAGTA at -59 (score 5.5); TACTGTTTATAAAACCAGTG at -39 (score 5.7)
  recA (IL0742): Recombinase A
Operon lexA
  Sites: ACCTGTATATACTCACAGTA at -46 (score 5.4); CACTGTACAAATAAACAGGT at -25 (score 5.5)
  lexA (IL0262): SOS-response repressor and protease LexA (EC 3.4.21.88)
Operon recN
  Site: ACCTGTATATATCAACAGTA at -34 (score 5.6)
  recN (IL0989): DNA repair protein RecN
Operon yebG
  Site: TACTGTACAAATAAACAGTA at -48 (score 6.1)
  yebG (IL1548): SOS regulon DNA damage-inducible protein
